Organism: Anaplasma marginale (strain Florida)

Sub-pathway: N-acetyl-alpha-D-glucosamine 1-phosphate from alpha-D-glucosamine 6-phosphate (route II)
Step 2 of 2: Bifunctional protein GlmU, gene glmU (AMF_038), UniProt B9KHH2, EC 2.7.7.23, 2.3.1.157
  alpha-D-glucosamine 1-phosphate + acetyl-CoA = N-acetyl-alpha-D-glucosamine 1-phosphate + CoA + H(+) [RHEA:13725]
  N-acetyl-alpha-D-glucosamine 1-phosphate + UTP + H(+) = UDP-N-acetyl-alpha-D-glucosamine + diphosphate [RHEA:13509]
  Cofactors: Mg(2+)
  Location: Cytoplasm
  Function: Catalyzes the last two sequential reactions in the de novo biosynthetic pathway for UDP-N-acetylglucosamine (UDP-GlcNAc). The C-terminal domain catalyzes the transfer of acetyl group from acetyl coenzyme A to glucosamine-1-phosphate (GlcN-1-P) to produce N-acetylglucosamine-1-phosphate (GlcNAc-1-P), which is converted into UDP-GlcNAc by the transfer of uridine 5-monophosphate (from uridine 5-triphosphate), a reaction catalyzed by the N-terminal domain.
  Evidence for the pathway: by sequence model

Sub-pathway: UDP-N-acetyl-alpha-D-glucosamine from N-acetyl-alpha-D-glucosamine 1-phosphate
Step 1 of 1: Bifunctional protein GlmU, gene glmU (AMF_038), UniProt B9KHH2, EC 2.7.7.23, 2.3.1.157
  alpha-D-glucosamine 1-phosphate + acetyl-CoA = N-acetyl-alpha-D-glucosamine 1-phosphate + CoA + H(+) [RHEA:13725]
  N-acetyl-alpha-D-glucosamine 1-phosphate + UTP + H(+) = UDP-N-acetyl-alpha-D-glucosamine + diphosphate [RHEA:13509]
  Cofactors: Mg(2+)
  Location: Cytoplasm
  Evidence for the pathway: by sequence model

Pathway: UDP-N-acetyl-alpha-D-glucosamine biosynthesis (nucleotide-sugar biosynthesis) in Anaplasma marginale (strain Florida).
